Organism: Homo sapiens

Regulation collected from pathway and interaction resources:
1. Binding partners, no direction known: APC [SPIKE; PMID 20936779]

Intercellular roles and location: intracellular

Target: MBD5
Identifier: Q9P267
Protein name: Methyl-CpG-binding domain protein 5